A glycan

## Properties
Mass: 342.3
Composition: (Glc)2

The glycan described above: Trehalose
KEGG glycan G11546
Also called: (Glc)2

## Cross-references
CCSD
:
3165
